A compound

[Properties]
* Formula: C24H41NO2
* Exact mass: 375.3137
* Mol weight: 375.5878

[Classification]
* Lipids > FA  Fatty acyls > FA08 Fatty amides > FA0804 N-acyl ethanolamines (endocannabinoids)

Name of this compound: 7,10,13,16-Docosatetraenoylethanolamine
KEGG compound C13829
Also called: N-(7Z,10Z,13Z,16Z-Docosatetraenoyl)-ethanolamine

[Cross-references]
* PubChem: 854074
* ChEBI: 34478
* LIPIDMAPS: LMFA08040047
* 3DMET: B04596
* NIKKAJI: J573.835K
